Rosiglitazone
Phodopus sungorus, Comparative Toxicogenomics Database, MeSH D000077154

Rosiglitazone results in increased expression of mRNA:
- AGRP, NPY (PMID 25788674)
